Protein ubiquitination in Hylobates lar (Lar gibbon) (White-handed gibbon)

Class: Protein modification

Member: Tripartite motif-containing protein 5, gene TRIM5, UniProt Q3ZEE5, EC 2.3.2.27
  S-ubiquitinyl-[E2 ubiquitin-conjugating enzyme]-L-cysteine + [acceptor protein]-L-lysine = [E2 ubiquitin-conjugating enzyme]-L-cysteine + N(6)-ubiquitinyl-[acceptor protein]-L-lysine.
  Location: Cytoplasm. Nucleus
  Function: Capsid-specific restriction factor that prevents infection from non-host-adapted retroviruses. Blocks viral replication early in the life cycle, after viral entry but before reverse transcription. In addition to acting as a capsid-specific restriction factor, also acts as a pattern recognition receptor that activates innate immune signaling in response to the retroviral capsid lattice. Binding to the viral capsid triggers its E3 ubiquitin ligase activity, and in concert with the heterodimeric ubiquitin conjugating enzyme complex UBE2V1-UBE2N (also known as UBC13-UEV1A complex) generates 'Lys-63'-linked polyubiquitin chains, which in turn are catalysts in the autophosphorylation of the MAP3K7/TAK1 complex (includes TAK1, TAB2, and TAB3). Activation of the MAP3K7/TAK1 complex by autophosphorylation results in the induction and expression of NF-kappa-B and MAPK-responsive inflammatory genes, thereby leading to an innate immune response in the infected cell. Plays a role in regulating autophagy through activation of autophagy regulator BECN1 by causing its dissociation from its inhibitors BCL2 and TAB2.
